citronellal
Apolygus lucorum, Comparative Toxicogenomics Database, MeSH C108217

Citronellal results in increased activity of protein alternative form:
- TRPA1 (PMID 27038267)
